RPL3: innate immunity interactions
Curated in InnateDB. Organism: Homo sapiens.

- RNF2 (RING1B) physically associates with RPL3 (physical association). anti bait coimmunoprecipitation, epithelial cell, prostate gland, PMID 24457600